Relations of Homo sapiens D-xylono-1,5-lactone in HumanCyc, through Pathway Commons
Pathway Commons derived these pairs by rule from the database's reactions. Any PMIDs belong to those reactions, and may not test the pair.

D-xylono-1,5-lactone is produced from D-xylopyranose.